Curated chemical-gene interactions, Comparative Toxicogenomics Database
Organism: organism not stated

Interactions in context:
- PLA2G4A protein results in increased abundance of the compound (PMID 24120545)

Compound: Lysophospholipids (MeSH D008246)
